A biosynthetic gene cluster
Organism: Halobacillus halophilus DSM 2266 (NCBI taxon 866895)
Biosynthetic class: terpene
Locus: FJ040212.1
Annotation: completeness unknown, quality questionable.

Genes, in cluster order
- crtNa (ACM07424.1): CrtNa. predicted role: biosynthetic, additional; domains DAO; EC 1.14.99.-
- crtNc (ACM07425.1): CrtNc. predicted role: biosynthetic, additional; EC 1.14.99.-
- crtM (ACM07426.1): CrtM. predicted role: biosynthetic; domains phytoene_synt
- crtNb (ACM07427.1): CrtNb. predicted role: biosynthetic, additional; domains Pyr_redox_2, DAO
- ACM07428.1: putative glycosyl transferase family 2 protein. predicted role: biosynthetic, additional; domains Glycos_transf_2
- ACM07429.1: putative phospholipid/glycerol acyltransferase. predicted role: biosynthetic, additional

References: PMID 18820900

This cluster makes carotenoid (MIBiG BGC0000645).

Compounds
- carotenoid: C46H90O6, 738.6737 Da; SMILES C[C@H](CCCCC(C)CCC[C@@H](C)CCCC(C)CCC=C(C)C)CCC[C@H](C)CCC[C@H](C)CCCC(C)(C)O[C@@H]1[C@@H]([C@H]([C@@H]([C@H](O1)CO)O)O)O; database ids pubchem:446841